phosphomevalonic acid
Homo sapiens, Comparative Toxicogenomics Database, MeSH C045038

Interactions in context:
- PMVK protein results in increased phosphorylation of phosphomevalonic acid (PMID 9392419)
